# Stemmadenine acetate
KEGG compound C22933

## Properties
Formula: C23H28N2O4
Exact mass: 396.2049
Mol weight: 396.48

## Reactions
Stemmadenine + Acetyl-CoA <=> Stemmadenine acetate + CoA (R13343, EC 2.3.1.323)
Stemmadenine acetate + Oxygen <=> Precondylocarpine acetate + Hydrogen peroxide (R13344, EC 1.21.3.11)

## Pathways
Indole alkaloid biosynthesis (map00901)
Metabolic pathways (map01100)
Biosynthesis of secondary metabolites (map01110)

## Modules
Vinblastine biosynthesis, geissoschizine => vinblastine (M00965)

## Cross-references
PubChem: 497620284
PDB-CCD: OSO[PDBj]
